Organisms with evidence: Conium maculatum
Source: PlantCyc 17.0

Reactions in order:
1. L-alanine + 5-oxooctanal <=> 8-aminooctan-4-one + pyruvate (EC 2.6.1)
   no enzyme is linked to this step in the database
2. 8-aminooctan-4-one => γ-coniceine + H2O (spontaneous)
3. γ-coniceine + a reduced two electron carrier + dioxygen => 5-hydroxy-γ-coniceine + an oxidized electron carrier + H2O + H+ (EC 1.14.99)
   no enzyme is linked to this step in the database
4. 5-hydroxy-γ-coniceine + a reduced two electron carrier + H+ => pseudo-conhydrine + an oxidized electron carrier (EC 1.5.5)
   no enzyme is linked to this step in the database
5. γ-coniceine + dioxygen + a reduced two electron carrier => conhydrinone + H2O + an oxidized electron carrier (EC 1.14.99)
   no enzyme is linked to this step in the database
   follows step 2
6. conhydrinone + a reduced two electron carrier => conhydrine + an oxidized electron carrier (EC 1.1.99)
   no enzyme is linked to this step in the database
7. H+ + γ-coniceine + NADPH => coniine + NADP+ (EC 1.5.1)
   enzyme: γ-coniceine reductase [Conium maculatum], gene not recorded. Note: An enzyme was isolated from cell-free extracts of fresh hemlock Conium maculatum leaves. The protein was shown to catalyze the conversion of γ-coniceine into coniine. The reduction of γ-coniceine requires NADPH, with stereospecific removal of hydride from B side of the pyridine nucleotide and transferred to the double bond to yield coniine.
   follows step 2
8. S-adenosyl-L-methionine + coniine => H+ + methylconiine + S-adenosyl-L-homocysteine (EC 2.1.1)
   enzyme: coniine methyltransferase [Conium maculatum], gene not recorded. Note: An enzyme was isolated from hemlock Conium maculatum cell-free system. The enzyme was shown to catalyze the transfer of a methyl group from S-adenosyl-L-methionine to coniine to form methylconiine. The presence of sulfhydryl groups of the enzyme was shown by inhibition with p-CMB and iodoacetamide.

The pathway described above is: γ-coniciene and coniine biosynthesis

Identifier: PWY-5748
Pathway class: Alkaloid Biosynthesis

Summary:
Socrates's death by hemlock poisoning is a historical fact, the monocyclic alkaloids of C. maculatum are the poisons that cause chronic toxicity to animals that ingest the seeds, vegetative and flowering parts of this plant. These piperidinic alkaloids produce neuromuscular blockage that lead to death. The cytotoxicity is irreversible and the chronic symptoms are usually seen in pregnant animals with the fetuses showing malformation of organs. In addition to hemlock these alkaloids are also reported from other plants such as Aloe. In hemlock, eight piperidine alkaloids have been identified, coniine, methylconiine, N,N-dimethylconiine, γ-coniceine, conhydrine, conhydrinone, pseudoconhydrine, and N-methylpseudoconhydrine, of these, γ-coniceine and coniine are the most abundant and most toxic ones. These alkaloids are built from eight acetate units from the metabolic pool of the plant, forming a polyketoacid which cyclizes to form γ-coniceine. γ-coniceine is the parent alkaloid. The alkaloid content varies with development age of the plant, seeds and have high concentration of them, while younger plants have a lower content of alkaloids. The structure of the alkaloid determines the teratogencity, the larger side chains of the propyl group, partial unsaturation appears to increase toxicity, as γ-coniceine is more toxic than coniine, while 2-propylpyridine is non-teratagenic. The aromatization of the ring supresses toxicity.
